# fabI (Enoyl-[acyl-carrier-protein] reductase [NADH] FabI, P0AEK4), Escherichia coli K-12

Lipid metabolism enzyme curated in SwissLipids (SLP:000001775). Curated reactions: 5.

1. 1 (2E)-butenoyl-[ACP] + 1 NADH + 1 H+ => 1 butanoyl-[ACP] + 1 NAD+ (RHEA:54869)
2. 1 (2E)-hexadecenoyl-[ACP] + 1 NADH + 1 H+ => 1 NAD+ + 1 hexadecanoyl-[ACP] (RHEA:54901)
3. 1 (2E,9Z)-hexadecadienoyl-[ACP] + 1 H+ + 1 NADH => 1 (9Z)-hexadecenoyl-[ACP] + 1 NAD+ (RHEA:54905)
4. 1 NADH + 1 H+ + 1 (2E)-decenoyl-[ACP] => 1 NAD+ + 1 decanoyl-[ACP] (RHEA:54937)
5. 1 (2E)-5-methylhexenoyl-[ACP] + 1 NADH + 1 H+ => 1 NAD+ + 1 5-methylhexanoyl-[ACP] (RHEA:55125)